Fatty acid oxidation in an organism that the file does not name
Subsystem of OptFlux repository model iLB1027, a genome-scale metabolic model of an organism that the file does not name. It holds 6 reactions and 7 genes.
The model file names no subsystems; reactions are grouped by the subsystem or pathway that their identifiers have in BiGG, VMH, KEGG or MetaCyc, so a group may be only a fragment of its pathway.

reaction | equation | compartment | EC | gene rule | PMID
long-chain acyl-CoA synthetase (22:6(4Z,7Z,10Z,13Z,16Z,19Z)) | ATP + (4Z,7Z,10Z,13Z,16Z,19Z)-docosahexaenoate + CoA -> AMP + Diphosphate + (4Z,7Z,10Z,13Z,16Z,19Z)-docosahexaenoyl-CoA | cytoplasm | - | G_310127 or G_301842 | -
Acyl-CoA dehydrogenase (10:0) | Decanoyl-CoA + FAD, oxidized -> (2E)-decenoyl-CoA + FADH2, reduced | mitochondrion | - | G_309784 or G_311550 | -
fatty-acyl-ACP hydrolase (n-C16:0) | Palmitoy-[acyl-carrier protein] (C16:0) + H2O -> Hexadecanoate (C16:0) + H+ + Acyl-carrier protein | chloroplast | - | G_309713 | -
Beta-ketoacyl CoA thiolase (18:0) | 3-oxo-octadecanoyl-CoA + CoA -> Acetyl-CoA + Palmitoyl-CoA (C16:0) | mitochondrion | - | G_302239 or G_306012 | -
Acyl-CoA dehydrogenase (12:0) | Dodecanoyl-CoA (C12:0) + FAD, oxidized -> (2E)-dodecenoyl-CoA + FADH2, reduced | mitochondrion | - | G_309784 or G_311550 | -
Acyl-CoA dehydrogenase (6:0) | FAD, oxidized + Hexanoyl-CoA -> (2E)-hexenoyl-CoA + FADH2, reduced | mitochondrion | - | G_309784 or G_311550 | -

Genes: G_310127, G_301842, G_309784, G_311550, G_309713, G_302239, G_306012